MNXR192170: R04547

Reaction: (25R)-3alpha,7alpha-dihydroxy-5beta-cholestan-26-oyl-CoA (MNXM1104095) + FAD (MNXM1364149) = (24E)-3alpha,7alpha-dihydroxy-5beta-cholest-24-en-26-oyl-CoA (MNXM1104117) + FADH2 (MNXM1105762) + 2 H(+) (MNXM1)
Mass and charge balanced.
Compounds:
- (25R)-3alpha,7alpha-dihydroxy-5beta-cholestan-26-oyl-CoA (MNXM1104095; chebi:58752), C48H76N7O19P3S, charge -4, SMILES C[C@H](CCC[C@@H](C)[C@H]1CC[C@H]2[C@@H]3[C@H](O)C[C@@H]4C[C@H](O)CC[C@]4(C)[C@H]3CC[C@]12C)C(=O)SCCNC(=O)CCNC(=O)[C@H](O)C(C)(C)COP(=O)([O-])OP(=O)([O-])OC[C@H]1O[C@@H](N2C=NC3=C2N=CN=C3N)[C@H](O)[C@@H]1OP(=O)([O-])[O-]
- FAD (MNXM1364149; chebi:57692), C27H33N9O15P2, charge 0, SMILES CC1=CC2=C(C=C1C)N(C[C@H](O)[C@H](O)[C@H](O)COP(=O)(O)OP(=O)(O)OC[C@H]1O[C@@H](N3C=NC4=C3N=CN=C4N)[C@H](O)[C@@H]1O)C1=NC(=O)NC(=O)C1=N2
- (24E)-3alpha,7alpha-dihydroxy-5beta-cholest-24-en-26-oyl-CoA (MNXM1104117; chebi:87700), C48H74N7O19P3S, charge -4, SMILES C/C(=C\CC[C@@H](C)[C@H]1CC[C@H]2[C@@H]3[C@H](O)C[C@@H]4C[C@H](O)CC[C@]4(C)[C@H]3CC[C@]12C)C(=O)SCCNC(=O)CCNC(=O)[C@H](O)C(C)(C)COP(=O)([O-])OP(=O)([O-])OC[C@H]1O[C@@H](N2C=NC3=C2N=CN=C3N)[C@H](O)[C@@H]1OP(=O)([O-])[O-]
- FADH2 (MNXM1105762; chebi:58307), C27H33N9O15P2, charge -2, SMILES CC1=CC2=C(C=C1C)N(C[C@H](O)[C@H](O)[C@H](O)COP(=O)([O-])OP(=O)([O-])OC[C@H]1O[C@@H](N3C=NC4=C3N=CN=C4N)[C@H](O)[C@@H]1O)C1=C(N2)C(=O)NC(=O)N1
- H(+) (MNXM1; mnx:PROTON), H, charge 1, SMILES [H+]
EC numbers: 1.3.99.-

The same reaction in each source database:
- KEGG R04547: 3alpha,7alpha-Dihydroxy-5beta-cholestanoyl-CoA + FAD <=> (24E)-3alpha,7alpha-Dihydroxy-5beta-cholest-24-enoyl-CoA + FADH2
- ModelSEED rxn03129 (R04547): FAD + 3alpha,7alpha-Dihydroxy-5beta-cholestanoyl-CoA = FADH2 + 3alpha,7alpha-Dihydroxy-5beta-cholest-24-enoyl-CoA
